Amino-acid degradation in Salmonella paratyphi A (strain ATCC 9150 / SARB42)

Class: Amino-acid degradation

Member: Glutarate 2-hydroxylase, gene glaH (SPA2646), UniProt Q5PEY3, EC 1.14.11.64
  glutarate + 2-oxoglutarate + O2 => (S)-2-hydroxyglutarate + succinate + CO2 [RHEA:13821]
  Cofactors: Fe(2+)
  Evidence for the pathway: by sequence model
Member: Gamma-aminobutyraldehyde dehydrogenase, gene patD (SPA1271), UniProt Q5PHV8, EC 1.2.1.19, 1.2.1.-
  4-aminobutanal + NAD(+) + H2O => 4-aminobutanoate + NADH + 2 H(+) [RHEA:19105]
  5-aminopentanal + NAD(+) + H2O => 5-aminopentanoate + NADH + 2 H(+) [RHEA:61632]
  Function: Catalyzes the oxidation 4-aminobutanal (gamma-aminobutyraldehyde) to 4-aminobutanoate (gamma-aminobutyrate or GABA). This is the second step in one of two pathways for putrescine degradation, where putrescine is converted into 4-aminobutanoate via 4-aminobutanal. Also functions as a 5-aminopentanal dehydrogenase in a a L-lysine degradation pathway to succinate that proceeds via cadaverine, glutarate and L-2-hydroxyglutarate.
  Evidence for the pathway: by sequence model
